# hsa-miR-3194-3p

Organism: Homo sapiens
Source: miRTarBase
Content: experimentally tested microRNA to target interactions; genes are those of the organism named

Repressed targets with strong evidence (3):
- KCNMB2 (potassium calcium-activated channel subfamily M regulatory beta subunit 2): Luciferase reporter assay, Western blotting, qRT-PCR, In situ hybridization, Flow cytometry; PMID 34026626
- AQP1 (aquaporin 1 (Colton blood group)): Luciferase reporter assay, Western blotting, qRT-PCR (site UCUGUGUACAUGUGUGCAGAGCA); PMID 32903818
- SMAD5 (SMAD family member 5): Luciferase reporter assay, Western blotting, qRT-PCR, In situ hybridization, Flow cytometry; PMID 34026626

Weak evidence from HITS-CLIP, PMID 19536157 (7):
RPTN PAX6 VPS8 SOX9 FBXL20 SEPTIN4 WNK2

Weak evidence from HITS-CLIP, PMID 21572407 (2):
- GPR155 (G protein-coupled receptor 155)
- THAP6 (THAP domain containing 6)

Weak evidence from HITS-CLIP, PMID 23313552 (5):
- ZNF117 (zinc finger protein 117)
- TBPL1 (TATA-box binding protein like 1)
- LMBR1L (limb development membrane protein 1 like)
- ZNF573 (zinc finger protein 573)
- PARD3 (par-3 family cell polarity regulator)

Weak evidence from HITS-CLIP, PMID 23824327 (63):
AK1 AKR7L ARL10 BMERB1 C1orf50 CCDC142 CDK4 COMMD9 DBT DCTN6 DFFA DGKE ERGIC1 FADS6 FASTKD4 GP2 GRK3 GSN HS3ST1 ICOSLG IL2RA INO80 JPH2 KIAA0319L KLHL7
KLK2 KPNA5 METTL27 MKLN1 MOCOS MOGAT1 MSANTD4 MTO1 NDUFV3 NKPD1 NQO2 OXA1L PLEKHM3 PLXDC2 PPY PSMB2 PTCD3 RAB10 RBBP4 RRP36 SLC16A1 SLC25A16 SLC35B1 SNAP29 SPN
SVOP TEX9 THAP1 TIMM8A UBE2V2 VEZT VPS53 ZNF281 ZNF440 ZNF556 ZNF74 ZNF8 ZNF829

Weak evidence from HITS-CLIP, PMID 24906430 (4):
- BTN3A2 (butyrophilin subfamily 3 member A2)
- LIMS1 (LIM zinc finger domain containing 1)
- CRISPLD2 (cysteine rich secretory protein LCCL domain containing 2)
- HEBP2 (heme binding protein 2)

Weak evidence from HITS-CLIP, PMID 27418678 (17):
CCP110, TRIM38, HSPA4L, RNF149, FAM9B, LRRC40, FFAR2, CKAP2L, CRPPA, ELMOD1, GFPT1, YIPF4, PIGM, GEMIN6, SF3A1, EPB42, PTPN2

Weak evidence from PAR-CLIP, PMID 21572407 (4):
- FBXO8 (F-box protein 8)
- HNRNPA0 (heterogeneous nuclear ribonucleoprotein A0)
- RAB2B (RAB2B, member RAS oncogene family)
- SLC35E2B (solute carrier family 35 member E2B)

Weak evidence from PAR-CLIP, PMID 22012620 (7):
ELAVL2, RIC8A, G3BP1, LIMA1, SELENOS, RPS11, MLEC

Weak evidence from PAR-CLIP, PMID 23446348 (5):
- GOLGA7 (golgin A7)
- RAB11FIP1 (RAB11 family interacting protein 1)
- TEP1 (telomerase associated protein 1)
- TTC9 (tetratricopeptide repeat domain 9)
- UBL4A (ubiquitin like 4A)

Weak evidence from PAR-CLIP, PMID 23592263 (5):
- BTG2 (BTG anti-proliferation factor 2)
- CPSF7 (cleavage and polyadenylation specific factor 7)
- DCAF7 (DDB1 and CUL4 associated factor 7)
- TBL1XR1 (TBL1X/Y related 1)
- VAV3 (vav guanine nucleotide exchange factor 3)

Weak evidence from PAR-CLIP, PMID 24398324 (2):
KIAA1191, TXNIP

Weak evidence from PAR-CLIP, PMID 26701625 (5):
- RMND5A (required for meiotic nuclear division 5 homolog A)
- NFIC (nuclear factor I C)
- KCTD5 (potassium channel tetramerization domain containing 5)
- GRB2 (growth factor receptor bound protein 2)
- DAB2IP (DAB2 interacting protein)

Weak evidence from PAR-CLIP, PMID 27292025 (12):
AS3MT, ERCC6L2, KIAA0408, MAPKAPK5, MGAT1, MRPS23, NDUFB11, ORAI2, ORC1, TFDP2, WDR17, ZNF154
